eya4 (ZFIN:ZDB-GENE-050327-93)
GO-CAM causal activity model. Organism: Danio rerio.

Annotated activities:
- eya4 acts causally upstream of or within inner ear morphogenesis [PMID 18799547]
- eya4 acts causally upstream of or within embryonic heart tube development [PMID 15735644]
- eya4 acts causally upstream of or within posterior lateral line neuromast hair cell differentiation [PMID 18799547]
- eya4 acts causally upstream of or within heart development [PMID 18799547]
- eya4 acts causally upstream of or within startle response [PMID 18799547]